Organism: Mus musculus
Source: CellChatDB v2

Ligand -> receptor pairs (+ joins subunits):
- Cxcl1 -> Cxcr1 (secreted signaling; KEGG: mmu04060)
- Cxcl5 -> Cxcr1 (secreted signaling; KEGG: mmu04060)
- Cxcl2 -> Cxcr1 (secreted signaling; KEGG: mmu04060)
- Cxcl3 -> Cxcr1 (secreted signaling; KEGG: mmu04060)
- Cxcl1 -> Cxcr2 (secreted signaling; KEGG: mmu04060)
- Cxcl5 -> Cxcr2 (secreted signaling; KEGG: mmu04060)
- Cxcl2 -> Cxcr2 (secreted signaling; KEGG: mmu04060)
- Cxcl3 -> Cxcr2 (secreted signaling; KEGG: mmu04060)
- Ppbp -> Cxcr2 (secreted signaling; KEGG: mmu04060)
- Pf4 -> Cxcr3 (secreted signaling; KEGG: mmu04060)
- Cxcl9 -> Cxcr3 (secreted signaling; KEGG: mmu04060)
- Cxcl10 -> Cxcr3 (secreted signaling; KEGG: mmu04060)
- Cxcl11 -> Cxcr3 (secreted signaling; KEGG: mmu04060)
- Cxcl13 -> Cxcr3 (secreted signaling; KEGG: mmu04060)
- Cxcl12 -> Cxcr4 (secreted signaling; KEGG: mmu04060)
- Cxcl12 -> Ackr3 (secreted signaling; KEGG: mmu04060)
- Cxcl13 -> Cxcr5 (secreted signaling; KEGG: mmu04060)
- Cxcl16 -> Cxcr6 (secreted signaling; KEGG: mmu04060)
- Cxcl1 -> Ackr1 (secreted signaling; KEGG: mmu04060)
- Cxcl2 -> Ackr1 (secreted signaling; KEGG: mmu04060)
- Cxcl3 -> Ackr1 (secreted signaling; KEGG: mmu04060)
- Cxcl5 -> Ackr1 (secreted signaling; KEGG: mmu04060)
- Cxcl9 -> Ackr1 (secreted signaling; KEGG: mmu04060)
- Cxcl10 -> Ackr1 (secreted signaling; KEGG: mmu04060)
- Cxcl11 -> Ackr1 (secreted signaling; KEGG: mmu04060)
- Cxcl11 -> Ackr3 (secreted signaling; KEGG: mmu04060)
- Cxcl13 -> Ackr1 (secreted signaling; KEGG: mmu04060)

Ligand-side genes: Cxcl1 (Growth-regulated alpha protein); Cxcl10 (C-X-C motif chemokine 10); Cxcl11 (C-X-C motif chemokine 11); Cxcl12 (Stromal cell-derived factor 1); Cxcl13 (C-X-C motif chemokine 13); Cxcl16 (C-X-C motif chemokine 16); Cxcl2 (C-X-C motif chemokine 2); Cxcl3 (C-X-C motif chemokine 3); Cxcl5 (C-X-C motif chemokine 5); Cxcl9 (C-X-C motif chemokine 9); Pf4 (Platelet factor 4); Ppbp
Receptor genes: Ackr1 (Atypical chemokine receptor 1); Ackr3 (Atypical chemokine receptor 3); Cxcr1 (C-X-C chemokine receptor type 1); Cxcr2 (C-X-C chemokine receptor type 2); Cxcr3 (C-X-C chemokine receptor type 3); Cxcr4 (C-X-C chemokine receptor type 4); Cxcr5 (C-X-C chemokine receptor type 5); Cxcr6 (C-X-C chemokine receptor type 6)

Signalling family: CXCL signalling